One lipid class (a kind of Globoside NOR1), from SwissLipids.
SMILES: [C@H]([C@@H](/C=C/CCCCCCCCCCCCC)O)(NC(=O)*)CO[C@@H]1O[C@@H]([C@@H](O[C@@H]2O[C@@H]([C@H](O[C@@H]3[C@@H]([C@@H](O[C@H]4[C@@H]([C@H]([C@@H](O[C@@H]5[C@@H]([C@@H](O)[C@H]([C@@H](CO)O5)O)O)[C@H](O4)CO)O)NC(C)=O)[C@H]([C@@H](CO)O3)O)O)[C@@H]([C@H]2O)O)CO)[C@@H]([C@H]1O)O)CO

The entry described above is Globoside NOR1 (d18:1(4E)).